Morphine
Cyprinus carpio, Comparative Toxicogenomics Database, MeSH D009020

Interactions in context:
- Morphine promotes the reaction [Zymosan results in increased expression of ARG2 mRNA] (PMID 18760300)
- Morphine affects the reaction [Zymosan results in increased expression of CXCR1 mRNA] (PMID 18760300)
- Morphine inhibits the reaction [Lipopolysaccharides results in increased expression of CXCR1 mRNA] (PMID 18760300)
- Morphine affects the reaction [Zymosan results in increased expression of CXCR2 mRNA] (PMID 18760300)
- Morphine affects the reaction [Zymosan results in increased expression of IL10 mRNA] (PMID 18760300)
- Morphine inhibits the reaction [Lipopolysaccharides results in increased expression of IL1B mRNA] (PMID 18760300)
- Morphine promotes the reaction [Zymosan results in increased expression of IL1B mRNA] (PMID 18760300)
- Morphine inhibits the reaction [Lipopolysaccharides results in increased expression of NOS2 mRNA] (PMID 18760300)
- Morphine inhibits the reaction [Zymosan results in increased expression of NOS2 mRNA] (PMID 18760300)
- Morphine inhibits the reaction [Lipopolysaccharides results in increased expression of TNF mRNA] (PMID 18760300)
- Morphine inhibits the reaction [Zymosan results in increased expression of TNF mRNA] (PMID 18760300)
